Reaction: GTP 7,8-8,9-dihydrolase (diphosphate-forming)
KEGG reaction R00425

Equation
GTP + 4 H2O <=> Formate + 2,5-Diamino-6-(5-phospho-D-ribosylamino)pyrimidin-4(3H)-one + 2 Orthophosphate

Compounds
  H2O (C00001, H2O)
  Orthophosphate (C00009, H3PO4)
  GTP (C00044, C10H16N5O14P3)
  Formate (C00058, CH2O2)
  2,5-Diamino-6-(5-phospho-D-ribosylamino)pyrimidin-4(3H)-one (C01304, C9H16N5O8P)

Substrate-product pairs
  GTP / 2,5-Diamino-6-(5-phospho-D-ribosylamino)pyrimidin-4(3H)-one (RC00293)
  GTP / Formate (RC02504)

Pathways
  Riboflavin metabolism (map00740)
  Folate biosynthesis (map00790)
  Metabolic pathways (map01100)
  Biosynthesis of secondary metabolites (map01110)
  Biosynthesis of cofactors (map01240)

Modules
  Riboflavin biosynthesis, plants and bacteria, GTP => riboflavin/FMN/FAD (M00125)
  Tetrahydrofolate biosynthesis, mediated by ribA and trpF, GTP => THF (M00840)
  Riboflavin biosynthesis, fungi, GTP => riboflavin/FMN/FAD (M00911)

Enzymes
  GTP cyclohydrolase II (EC 3.5.4.25)

Orthologs
  GTP cyclohydrolase II (ribA, RIB1, K01497): budding yeast RIB1; E. coli ribA
  3,4-dihydroxy 2-butanone 4-phosphate synthase / GTP cyclohydrolase II (ribBA, K14652): Arabidopsis RIBA2, RIBA3, GCH

Comment
  multi-step reaction

Cross-references
  RHEA: 23707
